Curated chemical-gene interactions, Comparative Toxicogenomics Database (part 7 of 18)
Organism: Homo sapiens

- the compound results in decreased expression of and results in decreased secretion of CXCL10 protein (PMID 29959987)
- CXCL5 protein affects the susceptibility to the compound (PMID 16217747)
- CXCL8 protein affects the susceptibility to the compound (PMID 16217747)
- the compound results in increased expression of and results in increased secretion of CXCL8 protein (PMID 12908082, 29959987)
- TNF protein inhibits the reaction [the compound results in decreased expression of CXCL8 mRNA] (PMID 15899819)
- CYCS protein affects the susceptibility to the compound (PMID 16331251)
- [the compound co-treated with Phellinus linteus extract] affects the localization of CYCS protein (PMID 16868541)
- Morphine inhibits the reaction [the compound affects the localization of CYCS protein] (PMID 17542780)
- MT3 protein inhibits the reaction [the compound affects the localization of CYCS protein] (PMID 19767621)
- CYLD protein results in increased susceptibility to the compound (PMID 21109933)
- the compound inhibits the reaction [Tetrachlorodibenzodioxin results in increased activity of CYP1A1 protein] (PMID 18493746)
- the compound inhibits the reaction [Tetrachlorodibenzodioxin results in increased activity of CYP1A2 protein] (PMID 18493746)
- [the compound co-treated with Cyclophosphamide] affects the expression of CYP2B6 mRNA (PMID 16322899)
- [Diethylhexyl Phthalate results in increased expression of CYP2C8] which results in increased metabolism of and results in decreased activity of the compound (PMID 34801851)
- [Diethylhexyl Phthalate results in increased expression of CYP2D6] which results in increased metabolism of and results in decreased activity of the compound (PMID 34801851)
- [Diethylhexyl Phthalate results in increased expression of CYP3A4] which results in increased metabolism of and results in decreased activity of the compound (PMID 34801851)
- DAG1 protein affects the susceptibility to the compound (PMID 16217747)
- DCN mRNA results in decreased susceptibility to the compound (PMID 25199881)
- DCPS protein affects the susceptibility to the compound (PMID 16217747)
- [TP53 protein affects the susceptibility to the compound] which affects the expression of DDB2 mRNA (PMID 36634904)
- the compound inhibits the reaction [Thapsigargin results in increased expression of DDIT3 protein] (PMID 16298333)
- the compound promotes the reaction [[Bortezomib co-treated with Chloroquine] results in increased expression of DDIT3 protein] (PMID 30482226)
- the compound promotes the reaction [Bortezomib results in increased expression of DDIT3 protein] (PMID 30482226)
- the compound promotes the reaction [Chloroquine results in increased expression of DDIT3 protein] (PMID 30482226)
- Folic Acid inhibits the reaction [the compound results in decreased expression of DDIT3 mRNA] (PMID 30581319)
- NFKB1 protein affects the reaction [the compound results in decreased expression of DDIT3 protein] (PMID 17912235)
- DENND2A protein affects the susceptibility to the compound (PMID 16217747)
- [VRK1 protein affects the susceptibility to the compound] which affects the phosphorylation of DHX36 protein (PMID 38367682)
- [the compound co-treated with Melatonin] results in increased expression of DIABLO protein (PMID 33507000)
- the compound promotes the reaction [Melatonin results in increased expression of DIABLO mRNA] (PMID 33507000)
- [Oleanolic Acid results in increased susceptibility to the compound] which affects the expression of DIABLO mRNA (PMID 37345903)
- DIPK1A protein affects the susceptibility to the compound (PMID 16217747)
- DKK1 protein affects the susceptibility to the compound (PMID 16217747)
- DKK3 protein affects the susceptibility to the compound (PMID 16217747)
- DLC1 protein affects the susceptibility to the compound (PMID 16217747)
- DLEU2 protein affects the susceptibility to the compound (PMID 16217747)
- [the compound co-treated with pluronic block copolymer p85] results in increased expression of DNAJA1 mRNA (PMID 16579640)
- DNMT1 protein affects the susceptibility to the compound (PMID 17991895)
- the compound inhibits the reaction [DNMT1 binds to RELN promoter] (PMID 17065238)
- [the compound inhibits the reaction [DNMT1 binds to RELN promoter]] which results in increased expression of RELN mRNA (PMID 17065238)
- the compound results in decreased expression of and results in decreased activity of DNMT1 protein (PMID 17065238)
- DOCK4 protein affects the susceptibility to the compound (PMID 16217747)
- DONSON protein affects the susceptibility to the compound (PMID 16217747)
- DPP4 protein promotes the reaction [the compound results in increased cleavage of PARP1 protein] (PMID 15753397)
- [DPP4 protein results in increased expression of TOP2A protein] which results in increased susceptibility to the compound (PMID 15753397)
- DPP4 protein results in increased susceptibility to the compound (PMID 15753397)
- DRAM1 protein affects the susceptibility to the compound (PMID 16217747)
- DSC3 protein affects the susceptibility to the compound (PMID 16217747)
- DSCC1 protein affects the susceptibility to the compound (PMID 16217747)
- DSP protein affects the susceptibility to the compound (PMID 16217747)
- DTYMK protein affects the susceptibility to the compound (PMID 18413751)
- DZIP1 protein affects the susceptibility to the compound (PMID 16217747)
- the compound promotes the reaction [E2F1 protein binds to TP73 promoter] (PMID 25124555)
- E2F1 protein affects the susceptibility to the compound (PMID 25124555)
- E2F1 protein promotes the reaction [the compound results in increased expression of TP73 protein] (PMID 25124555)
- palbociclib inhibits the reaction [the compound results in increased expression of E2F1 protein] (PMID 22751436)
- RB1 protein affects the reaction [palbociclib inhibits the reaction [the compound results in increased expression of E2F1 protein]] (PMID 22751436)
- SETD7 protein promotes the reaction [the compound affects the expression of E2F1 protein] (PMID 25124555)
- SETD7 protein promotes the reaction [the compound promotes the reaction [E2F1 protein binds to TP73 promoter]] (PMID 25124555)
- E2F3 mRNA affects the susceptibility to [Paclitaxel co-treated with Fluorouracil co-treated with the compound co-treated with Cyclophosphamide] (PMID 16896004)
- ECHS1 affects the susceptibility to the compound (PMID 15492826)
- ECT2 protein inhibits the reaction [the compound results in increased cleavage of PARP1 protein] (PMID 27106762)
- 2-(2-amino-3-methoxyphenyl)-4H-1-benzopyran-4-one inhibits the reaction [the compound results in increased expression of EDN1 mRNA] (PMID 17974986)
- RTKI cpd inhibits the reaction [the compound results in increased expression of EDN1 mRNA] (PMID 17974986)
- EFCAB7 protein affects the susceptibility to the compound (PMID 16217747)
- EFNB3 mRNA results in decreased susceptibility to the compound (PMID 16322897)
- [EGF protein results in decreased expression of TOP2A protein] which results in decreased susceptibility to the compound (PMID 16969495)
- EGFL6 mRNA results in decreased susceptibility to the compound (PMID 25199881)
- EGFR protein affects the susceptibility to [Cyclophosphamide co-treated with the compound co-treated with Fluorouracil] (PMID 15981280)
- epigallocatechin gallate affects the reaction [the compound affects the expression of EGFR protein] (PMID 35218280)
- [the compound co-treated with trichostatin A] results in increased expression of EGR1 mRNA (PMID 17330857)
- EGR1 protein affects the susceptibility to [the compound co-treated with trichostatin A] (PMID 17330857)
- [the compound co-treated with Cyclophosphamide] affects the expression of EIF1AX mRNA (PMID 16322899)
- the compound promotes the reaction [Thapsigargin results in increased phosphorylation of EIF2A protein] (PMID 16298333)
- the compound promotes the reaction [MSI1 protein binds to EIF2AK2 protein modified form] (PMID 29486283)
- the compound promotes the reaction [MSI1 protein binds to EIF2S1 protein modified form] (PMID 29486283)
- EIF3A results in increased susceptibility to the compound (PMID 21610145)
- Ribavirin inhibits the reaction [the compound results in increased phosphorylation of EIF4E protein] (PMID 29112301)
- [the compound co-treated with Cyclophosphamide] affects the expression of EIF4EBP1 mRNA (PMID 16322899)
- ELL3 protein affects the susceptibility to the compound (PMID 16217747)
- EMP2 protein affects the susceptibility to the compound (PMID 16217747)
- EPCAM protein affects the susceptibility to the compound (PMID 16217747)
- 2-(4-morpholinyl)-8-phenyl-4H-1-benzopyran-4-one inhibits the reaction [ERBB2 results in decreased susceptibility to the compound] (PMID 21712253)
- 3-(4-methylphenylsulfonyl)-2-propenenitrile inhibits the reaction [ERBB2 results in decreased susceptibility to the compound] (PMID 21712253)
- Curcumin analog inhibits the reaction [ERBB2 protein results in decreased susceptibility to the compound] (PMID 25866362)
- ERBB2 affects the susceptibility to [the compound co-treated with Cyclophosphamide co-treated with Docetaxel] (PMID 17010609)
- ERBB2 protein affects the susceptibility to [Cyclophosphamide co-treated with the compound co-treated with Docetaxel] (PMID 15834928)
- ERBB2 protein affects the susceptibility to the compound (PMID 10327070)
- ERBB2 protein affects the susceptibility to [Fluorouracil co-treated with the compound co-treated with Cyclophosphamide] (PMID 9816327)
- ERBB2 protein results in decreased susceptibility to the compound (PMID 25467193, 25866362)
- ERBB2 results in decreased susceptibility to the compound (PMID 21712253)
- NFE2L2 protein affects the reaction [ERBB2 protein results in decreased susceptibility to the compound] (PMID 25467193)
- [TOP2A protein co-treated with ERBB2 protein] results in increased susceptibility to the compound (PMID 15486187)
- ERBB3 protein affects the susceptibility to the compound (PMID 16217747)
- ERBB4 mRNA affects the susceptibility to [Paclitaxel co-treated with Fluorouracil co-treated with the compound co-treated with Cyclophosphamide] (PMID 16896004)
- [TP53 protein affects the susceptibility to the compound] which affects the expression of ERCC2 mRNA (PMID 36634904)
- ERP29 protein results in decreased susceptibility to the compound (PMID 20833165)
- HSPB1 protein promotes the reaction [ERP29 protein results in decreased susceptibility to the compound] (PMID 20833165)
- the compound binds to and results in decreased activity of ESR1 protein (PMID 25752796)
- [the compound co-treated with Cyclophosphamide] results in increased expression of ESR1 mRNA (PMID 16322899)
- the compound promotes the reaction [JUN protein binds to ESR1 promoter] (PMID 19351845)
- the compound promotes the reaction [SP1 protein binds to ESR1 promoter] (PMID 19351845)
- the compound promotes the reaction [TP53 protein binds to ESR1 promoter] (PMID 19351845)
- TP53 protein affects the reaction [the compound results in increased expression of ESR1 mRNA] (PMID 19351845)
- TP53 protein affects the reaction [the compound results in increased expression of ESR1 protein] (PMID 19351845)
- the compound binds to and results in decreased activity of ESR2 protein (PMID 25752796)
- [the compound co-treated with Cyclophosphamide] results in increased expression of ESR2 mRNA (PMID 16322899)
- ETFB protein affects the susceptibility to the compound (PMID 16217747)
- ETV6 gene mutant form results in increased susceptibility to the compound (PMID 15217836)
- TP53 protein affects the reaction [the compound results in decreased expression of EXO1 mRNA] (PMID 36634904)
- [TP53 protein affects the susceptibility to the compound] which affects the expression of EXO1 mRNA (PMID 36634904)
- EZH2 protein affects the susceptibility to the compound (PMID 16217747)
- Phosphatidylserines affects the reaction [the compound results in increased cleavage of F2 protein] (PMID 21865289)
- 2-(2'-(5-ethyl-3,4-diphenyl-1H-pyrazol-1-yl)biphenyl-3-yloxy)acetic acid inhibits the reaction [the compound results in increased expression of FABP4 protein] (PMID 39922518)
- FAM171A1 protein affects the susceptibility to the compound (PMID 16217747)
- FAM234B mRNA affects the susceptibility to [Paclitaxel co-treated with Fluorouracil co-treated with the compound co-treated with Cyclophosphamide] (PMID 16896004)
- TP53 protein affects the reaction [the compound results in decreased expression of FANCD2 mRNA] (PMID 36634904)
- [TP53 protein affects the susceptibility to the compound] which affects the expression of FANCD2 mRNA (PMID 36634904)
- [TP53 protein affects the susceptibility to the compound] which affects the expression of FANCG mRNA (PMID 36634904)
- FANCI protein affects the susceptibility to the compound (PMID 16217747)
- FANCL protein affects the susceptibility to the compound (PMID 16217747)
- [[the compound co-treated with 2,5,7,8-tetramethyl-2R-(4R,8R,12-trimethyltridecyl)chroman-6-yloxy acetic acid] results in increased expression of TP73 protein] which results in increased expression of FAS mRNA (PMID 21214929)
- [[the compound co-treated with 2,5,7,8-tetramethyl-2R-(4R,8R,12-trimethyltridecyl)chroman-6-yloxy acetic acid] results in increased expression of TP73 protein] which results in increased expression of FAS protein (PMID 21214929)
- the compound promotes the reaction [FAS protein binds to FAS protein] (PMID 17970047)
- [FAS protein co-treated with FASLG protein] results in increased susceptibility to the compound (PMID 15981920)
- Lovastatin inhibits the reaction [the compound results in increased expression of FAS mRNA] (PMID 17088865)
- pifithrin inhibits the reaction [the compound results in increased expression of FAS mRNA] (PMID 11779855)
- pifithrin inhibits the reaction [the compound results in increased expression of FAS protein] (PMID 11779855)
- TP53 protein promotes the reaction [the compound results in increased expression of FAS mRNA] (PMID 11779855)
- [YAP1 protein promotes the reaction [[the compound co-treated with 2,5,7,8-tetramethyl-2R-(4R,8R,12-trimethyltridecyl)chroman-6-yloxy acetic acid] results in increased expression of TP73 protein]] which results in increased expression of FAS protein (PMID 21214929)
- Lovastatin inhibits the reaction [the compound results in increased expression of FASLG mRNA] (PMID 17088865)
- FASN protein inhibits the reaction [the compound results in increased cleavage of PARP1 protein] (PMID 18281512)
- FASN protein results in decreased susceptibility to the compound (PMID 18281512)
- Orlistat inhibits the reaction [FASN protein results in decreased susceptibility to the compound] (PMID 18281512)
- FDFT1 mRNA results in decreased susceptibility to the compound (PMID 16322897)
- [TP53 protein affects the susceptibility to the compound] which affects the expression of FEN1 mRNA (PMID 36634904)
- FGF5 protein affects the susceptibility to the compound (PMID 16217747)
- FKBP1A protein affects the susceptibility to the compound (PMID 16217747)
- FKBP4 protein results in decreased susceptibility to the compound (PMID 24675091)
- FKBP5 protein affects the reaction [the compound results in increased degradation of and results in decreased expression of NFKBIA protein] (PMID 15571967)
- FLI1 protein affects the susceptibility to the compound (PMID 16217747)
- [the compound co-treated with ZH-2 compound] results in decreased expression of FN1 protein (PMID 26701723)
- FN1 protein affects the susceptibility to the compound (PMID 16217747)
- FN1 protein results in decreased susceptibility to the compound (PMID 17703109)
- [ZH-2 compound results in increased susceptibility to the compound] which results in decreased expression of FN1 protein (PMID 26701723)
- FOLR1 protein results in decreased susceptibility to the compound (PMID 15634643)
- bisphenol A affects the reaction [the compound affects the expression of FOS mRNA] (PMID 31470548)
- bisphenol A inhibits the reaction [the compound results in decreased expression of FOS mRNA] (PMID 26320837)
- FOSL1 protein affects the susceptibility to the compound (PMID 16217747)
- FOXJ1 mRNA affects the susceptibility to the compound (PMID 16044152)
- Wortmannin inhibits the reaction [the compound results in increased phosphorylation of FOXO1 protein] (PMID 17935137)
- FOXO3 protein affects the susceptibility to the compound (PMID 39427782)
- FOXO3 protein results in increased susceptibility to the compound (PMID 19211844)
- Wortmannin inhibits the reaction [the compound results in increased phosphorylation of FOXO3 protein] (PMID 17935137)
- FRMD4A protein affects the susceptibility to the compound (PMID 16217747)
- Buserelin inhibits the reaction [the compound inhibits the reaction [FSHB protein results in increased chemical synthesis of Estradiol]] (PMID 17028438)
- the compound inhibits the reaction [FSHB protein results in increased chemical synthesis of Estradiol] (PMID 17028438)
- [MIR200B results in decreased expression of FTH1 protein] which results in increased susceptibility to the compound (PMID 20390345)
- 2-pyridylcarboxaldehyde isonicotinoylhydrazone inhibits the reaction [the compound promotes the reaction [Iron binds to [FTL protein binds to FTMT protein]]] (PMID 12644586)
- Deferoxamine inhibits the reaction [the compound promotes the reaction [Iron binds to [FTL protein binds to FTMT protein]]] (PMID 12644586)
- the compound promotes the reaction [Iron binds to [FTL protein binds to FTMT protein]] (PMID 12644586)
- FUBP1 protein results in decreased susceptibility to the compound (PMID 24675091)
- G0S2 protein affects the susceptibility to the compound (PMID 16217747)
- Folic Acid inhibits the reaction [the compound results in decreased expression of GADD45A mRNA] (PMID 30581319)
- TP53 protein affects the reaction [the compound results in increased expression of GADD45A mRNA] (PMID 39427782)
- the compound promotes the reaction [NR1I3 protein results in increased expression of GADD45G mRNA] (PMID 21557330)
- GAMT mRNA affects the susceptibility to [Paclitaxel co-treated with Fluorouracil co-treated with the compound co-treated with Cyclophosphamide] (PMID 16896004)
- the compound promotes the reaction [GATA1 protein binds to GSTP1 promoter] (PMID 14623254)
- GATA2 protein affects the susceptibility to the compound (PMID 39427782)
- GATA2 protein affects the uptake of the compound (PMID 39427782)
- [GCLC protein co-treated with GCLM protein] promotes the reaction [GSTP1 protein results in decreased susceptibility to the compound] (PMID 10900222)
- GCLC protein results in decreased susceptibility to the compound (PMID 29549912)
- GDF15 protein results in decreased susceptibility to the compound (PMID 22615612)
- GFI1B mRNA results in decreased susceptibility to the compound (PMID 16322897)
- GFRA1 mRNA affects the susceptibility to [Paclitaxel co-treated with Fluorouracil co-treated with the compound co-treated with Cyclophosphamide] (PMID 16896004)
- GGCX protein affects the susceptibility to the compound (PMID 16217747)
- GLO1 mRNA results in decreased susceptibility to the compound (PMID 16085563)
- Troglitazone inhibits the reaction [GLO1 mRNA results in decreased susceptibility to the compound] (PMID 16085563)
- [Troglitazone results in decreased expression of GLO1 mRNA] which results in increased susceptibility to the compound (PMID 16085563)
- GLRX protein results in decreased susceptibility to the compound (PMID 16160061)
- [GNAS protein results in increased expression of XIAP protein] which results in decreased susceptibility to the compound (PMID 21255191)
- GNPTAB protein affects the susceptibility to the compound (PMID 16217747)
- GNRHR protein affects the susceptibility to the compound (PMID 17943530)
- GPC3 mRNA results in increased susceptibility to the compound (PMID 25199881)
- GPR176 protein affects the susceptibility to the compound (PMID 16217747)
- GPSM2 protein affects the susceptibility to the compound (PMID 16217747)
- Metformin inhibits the reaction [the compound results in increased secretion of GPT protein] (PMID 38364893)
- GPX1 protein inhibits the reaction [the compound results in increased abundance of Ceramides] (PMID 11502879)
- TP53 protein affects the reaction [the compound results in increased expression of GPX1 mRNA] (PMID 15059885)
- methylselenic acid inhibits the reaction [the compound results in increased phosphorylation of GSK3B protein] (PMID 17339365)
- Selenium inhibits the reaction [the compound results in increased phosphorylation of GSK3B protein] (PMID 17339365)
- [Carmustine results in decreased activity of GSR protein] which results in increased susceptibility to the compound (PMID 16160061)
- [the compound co-treated with GSR protein] affects the metabolism of Glucose (PMID 1901343)
- GSR protein results in decreased susceptibility to the compound (PMID 16160061)
- GSTA1 protein inhibits the reaction [the compound results in decreased abundance of Glutathione] (PMID 16890185)
- GSTA1 protein inhibits the reaction [the compound results in increased cleavage of PARP1 protein] (PMID 16890185)
- GSTA1 protein inhibits the reaction [the compound results in increased phosphorylation of MAPK8 protein] (PMID 16890185)
- GSTA1 protein results in decreased susceptibility to the compound (PMID 16890185)
- GSTA4 protein affects the susceptibility to the compound (PMID 18225754)
- GSTP1 gene SNP results in increased susceptibility to [Carmustine co-treated with the compound co-treated with Cyclophosphamide co-treated with Melphalan] (PMID 12791655)
- GSTP1 mRNA results in decreased susceptibility to the compound (PMID 15448748)
- GSTP1 promoter modified form results in decreased susceptibility to the compound (PMID 16356834)
- GSTP1 protein affects the susceptibility to the compound (PMID 16217747, 18225754)
- GSTP1 protein results in decreased susceptibility to the compound (PMID 24675091)
- Haloperidol inhibits the reaction [GSTP1 protein results in decreased susceptibility to the compound] (PMID 15946544)
- [the compound co-treated with Cyclophosphamide] affects the expression of GTF3C1 mRNA (PMID 16322899)
- GTSE1 protein affects the susceptibility to the compound (PMID 16217747)
- GUSB protein affects the susceptibility to the compound (PMID 16217747)
- H1-2 protein affects the susceptibility to the compound (PMID 16217747)
- H1-4 protein affects the susceptibility to the compound (PMID 16217747)
- [VRK1 protein affects the susceptibility to the compound] which affects the phosphorylation of H1-5 protein (PMID 38367682)
- Acetylcysteine inhibits the reaction [the compound results in increased phosphorylation of H2AX protein] (PMID 15489221)
- the compound inhibits the reaction [palbociclib results in decreased phosphorylation of H2AX protein] (PMID 22751436)
- ginsenoside Rg1 promotes the reaction [the compound results in increased expression of H2AX mRNA] (PMID 34783124)
- JNK-IN-8 inhibits the reaction [the compound results in increased expression of H2AX protein] (PMID 30769864)
- myricetin inhibits the reaction [the compound results in increased expression of H2AX protein] (PMID 32107588)
- palbociclib inhibits the reaction [the compound results in increased expression of H2AX protein] (PMID 22302033)
- shogaol analog inhibits the reaction [the compound results in increased phosphorylation of H2AX protein] (PMID 23899529)
- [TP53 protein affects the susceptibility to the compound] which affects the expression of H2AX mRNA (PMID 36634904)
- H2BC4 mRNA results in decreased susceptibility to the compound (PMID 16322897)
- H3-7 protein affects the susceptibility to the compound (PMID 16217747)
- H4C15 protein affects the susceptibility to the compound (PMID 16217747)
- HADH protein affects the susceptibility to the compound (PMID 16217747)
- HBEGF protein affects the susceptibility to the compound (PMID 16217747)
- HBEGF protein results in decreased susceptibility to the compound (PMID 29305325)
- the compound analog results in increased stability of and results in increased expression of HBG2 mRNA (PMID 17097070)
- the compound results in increased stability of and results in increased expression of HBG2 mRNA (PMID 17097070)
- HCLS1 protein affects the susceptibility to the compound (PMID 16217747)
- the compound promotes the reaction [HDAC2 protein binds to TP73 promoter] (PMID 25124555)
- SETD7 protein promotes the reaction [the compound promotes the reaction [HDAC2 protein binds to TP73 promoter]] (PMID 25124555)
- HDAC6 protein results in decreased susceptibility to the compound (PMID 34524571)
- MIR760 mRNA inhibits the reaction [the compound results in increased expression of HES1 mRNA] (PMID 29968951)
- HGF protein results in decreased susceptibility to the compound (PMID 15688034, 16109756)
- cobaltous chloride inhibits the reaction [the compound promotes the reaction [HIPK2 protein binds to HIF1A promoter]] (PMID 19714248)
- [dimethyl sulfone co-treated with the compound] results in increased expression of HIF1A mRNA (PMID 32562081)
- dimethyl sulfone promotes the reaction [the compound results in increased expression of HIF1A mRNA] (PMID 32562081)
- [the compound co-treated with Deferoxamine] results in increased expression of HIF1A protein (PMID 34126102)
- the compound promotes the reaction [HIPK2 protein binds to HIF1A promoter] (PMID 19714248)
- HIF1A protein affects the susceptibility to the compound (PMID 16532342, 16628086)
- NFKB1 protein affects the reaction [the compound results in increased expression of HIF1A protein] (PMID 17912235)
- zinc chloride inhibits the reaction [cobaltous chloride inhibits the reaction [the compound promotes the reaction [HIPK2 protein binds to HIF1A promoter]]] (PMID 19714248)
- cobaltous chloride inhibits the reaction [HIPK2 protein promotes the reaction [the compound results in increased phosphorylation of and results in increased activity of TP53 protein]] (PMID 19714248)
- HIPK2 protein inhibits the reaction [cobaltous chloride results in decreased susceptibility to the compound] (PMID 19128456)
- HIPK2 protein promotes the reaction [the compound results in increased phosphorylation of and results in increased activity of TP53 protein] (PMID 19714248)
- HIPK2 protein results in increased susceptibility to the compound (PMID 19128456)
- MDM2 protein inhibits the reaction [HIPK2 protein promotes the reaction [the compound results in increased phosphorylation of and results in increased activity of TP53 protein]] (PMID 19714248)
- MDM2 protein promotes the reaction [cobaltous chloride inhibits the reaction [HIPK2 protein promotes the reaction [the compound results in increased phosphorylation of and results in increased activity of TP53 protein]]] (PMID 19714248)
- the compound inhibits the reaction [Deferoxamine results in increased expression of HK2 protein] (PMID 34126102)
- HLA-DQB1 mRNA results in decreased susceptibility to the compound (PMID 16322897)
- HLA-DRB4 mRNA results in decreased susceptibility to the compound (PMID 16322897)
- HMCN1 mRNA results in increased susceptibility to the compound (PMID 25199881)
- HMGA2 protein affects the susceptibility to the compound (PMID 16217747)
- HMGB1 protein results in decreased susceptibility to the compound (PMID 27807322)
- HMGB2 protein affects the susceptibility to the compound (PMID 16217747)
- HMGN3 protein affects the susceptibility to the compound (PMID 16217747)
- HMMR protein affects the susceptibility to the compound (PMID 16217747)
- HNRNPD protein results in decreased susceptibility to the compound (PMID 24675091)
- [VRK1 protein affects the susceptibility to the compound] which affects the phosphorylation of HNRNPD protein (PMID 38367682)
- HNRNPK protein results in decreased susceptibility to the compound (PMID 24675091)
- HNRNPL protein results in decreased susceptibility to the compound (PMID 24675091)
- HNRNPM protein affects the susceptibility to the compound (PMID 16928833)
- HOTAIR results in decreased susceptibility to the compound (PMID 21327457)
- [VRK1 protein affects the susceptibility to the compound] which affects the phosphorylation of HP1BP3 protein (PMID 38367682)
- the compound inhibits the reaction [hydroquinone results in decreased expression of HRAS protein] (PMID 26047893)
- HS3ST1 mRNA affects the susceptibility to the compound (PMID 16044152)
- HSDL2 protein affects the susceptibility to the compound (PMID 16217747)
- [geldanamycin results in increased expression of HSPA4 protein] which results in decreased susceptibility to the compound (PMID 16311509)
- [tanespimycin results in increased expression of HSPA4 protein] which results in decreased susceptibility to the compound (PMID 16311509)
- the compound inhibits the reaction [Thapsigargin results in increased expression of HSPA5 protein] (PMID 16298333)
- [the compound co-treated with pluronic block copolymer p85] results in increased expression of HSPA8 mRNA (PMID 16579640)
- HSPB1 protein affects the susceptibility to the compound (PMID 23724044)
- HSPB1 protein results in decreased susceptibility to the compound (PMID 24675091)
- [Resveratrol results in decreased expression of HSPB1 protein] which results in increased susceptibility to the compound (PMID 23724044)
- HSPB2 protein results in decreased susceptibility to the compound (PMID 24675091)
- HTRA1 mRNA affects the susceptibility to the compound (PMID 16243817)
- ID2 protein affects the susceptibility to the compound (PMID 16217747)
- IFNA1 protein promotes the reaction [the compound results in increased cleavage of PARP1 protein] (PMID 17959036)
- IFNA1 protein promotes the reaction [the compound results in increased expression of MDM2 protein] (PMID 17959036)
- IFNA1 protein promotes the reaction [the compound results in increased expression of TP53 protein] (PMID 17959036)
- IFNA1 protein results in increased susceptibility to the compound (PMID 17959036)
- TP53 protein affects the reaction [IFNA1 protein results in increased susceptibility to the compound] (PMID 17959036)

Compound: Doxorubicin (MeSH D004317)
